Pathway: protein pupylation
Organism: Bifidobacterium animalis subsp. lactis (strain AD011)

Class: Protein modification

Member: Pup--protein ligase, gene pafA (BLA_1169), UniProt B8DTX8, EC 6.3.1.19
  ATP + [prokaryotic ubiquitin-like protein]-L-glutamate + [protein]-L-lysine = ADP + phosphate + N(6)-([prokaryotic ubiquitin-like protein]-gamma-L-glutamyl)-[protein]-L-lysine.
  Function: Catalyzes the covalent attachment of the prokaryotic ubiquitin-like protein modifier Pup to the proteasomal substrate proteins, thereby targeting them for proteasomal degradation. This tagging system is termed pupylation. The ligation reaction involves the side-chain carboxylate of the C-terminal glutamate of Pup and the side-chain amino group of a substrate lysine.
  Evidence for the pathway: by sequence model
